Curated chemical-gene interactions, Comparative Toxicogenomics Database
Organism: Mus musculus

Interactions in context:
- GSTA4 protein results in decreased susceptibility to the compound (PMID 15064094)

Effects on cell and tissue processes:
- the compound results in increased cell death, in Islets of Langerhans, Endothelial Cells, Cell Line (PMID 15064094)
- GSTA4 protein inhibits the reaction [the compound results in increased cell death], in Islets of Langerhans, Endothelial Cells, Cell Line (PMID 15064094)

Compound: Allylamine (MeSH D000499)
